MNXR204947: reaction in the MetaNetX namespace

Reaction: L-leucine (MNXM1106761) + L-glutamine (MNXM37) + L-tyrosine (MNXM76) = Glutaminyl-Tyrosyl-Leucine (MNXM1560615) + 2 H2O (WATER)
Mass and charge balanced.
Compounds:
- L-leucine (MNXM1106761; chebi:57427), C6H13NO2, charge 0, SMILES CC(C)C[C@H]([NH3+])C(=O)[O-]
- L-glutamine (MNXM37; chebi:58359), C5H10N2O3, charge 0, SMILES NC(=O)CC[C@H]([NH3+])C(=O)[O-]
- L-tyrosine (MNXM76; chebi:58315), C9H11NO3, charge 0, SMILES [NH3+][C@@H](CC1=CC=C(O)C=C1)C(=O)[O-]
- Glutaminyl-Tyrosyl-Leucine (MNXM1560615; vmhM:glntyrleu), C20H30N4O6, charge 0, SMILES [H]/N=C(\O)CCC(N)C(O)=NC(CC1=CC=C(O)C=C1)C(O)=NC(CC(C)C)C(=O)O
- H2O (WATER; mnx:WATER), H2O, charge 0, SMILES [H]O[H]

The same reaction in each source database:
- VMH GLNTYRLEUr: 2 Water + Glutaminyl-Tyrosyl-Leucine => L-glutamine + L-tyrosine + L-leucine
